Organism: Homo sapiens
Modification: ubiquitination

Substrates and sites (the sources may list a subunit or partner of the modifying enzyme):
1. IQCB1: Lys48 [SIGNOR; PMID 28498859]

Enzyme: MARCHF7
Protein name: E3 ubiquitin-protein ligase MARCHF7